4-nonylphenol
Salmo salar, Comparative Toxicogenomics Database, MeSH C041594

4-nonylphenol results in decreased expression of mRNA:
- AHR1B (PMID 17291011)

4-nonylphenol binds to protein:
- ESR1 (PMID 11944962)

4-nonylphenol results in increased expression of mRNA:
- ESR1 (PMID 17291011)

Interactions in context:
- [4-nonylphenol co-treated with 3,4,3',4'-tetrachlorobiphenyl] results in decreased expression of AHR1 mRNA (PMID 17291011)
- [4-nonylphenol co-treated with 3,4,3',4'-tetrachlorobiphenyl] results in decreased expression of AHR1B mRNA (PMID 17291011)
- [4-nonylphenol co-treated with Tamoxifen] results in increased expression of AHR1B mRNA (PMID 17291011)
- [4-nonylphenol co-treated with Fulvestrant] results in increased expression of AHRR mRNA (PMID 17291011)
- 4-nonylphenol inhibits the reaction [3,4,3',4'-tetrachlorobiphenyl results in increased expression of AHRR mRNA] (PMID 17291011)
- [4-nonylphenol co-treated with bisphenol A co-treated with Hexachlorocyclohexane co-treated with o,p'-DDT co-treated with Chlorodiphenyl (54% Chlorine)] results in increased activity of CYP1A protein (PMID 10856602)
- [Chlorodiphenyl (54% Chlorine) co-treated with 4-nonylphenol] results in increased activity of CYP1A protein (PMID 10856602)
- 4-nonylphenol inhibits the reaction [3,4,3',4'-tetrachlorobiphenyl results in increased expression of CYP1A1 mRNA] (PMID 17291011)
- [4-nonylphenol co-treated with 3,4,3',4'-tetrachlorobiphenyl] results in increased expression of ESR1 mRNA (PMID 17291011)
- 4-nonylphenol promotes the reaction [ESR1 protein binds to ESR1 protein] (PMID 15891078)
- Fulvestrant inhibits the reaction [4-nonylphenol results in increased expression of ESR1 mRNA] (PMID 17291011)
- Tamoxifen inhibits the reaction [4-nonylphenol results in increased expression of ESR1 mRNA] (PMID 17291011)
- [4-nonylphenol co-treated with 3,4,3',4'-tetrachlorobiphenyl] results in decreased expression of ESR2 mRNA (PMID 17291011)
- Fulvestrant inhibits the reaction [[4-nonylphenol co-treated with 3,4,3',4'-tetrachlorobiphenyl] results in decreased expression of ESR2 mRNA] (PMID 17291011)
- Tamoxifen inhibits the reaction [[4-nonylphenol co-treated with 3,4,3',4'-tetrachlorobiphenyl] results in decreased expression of ESR2 mRNA] (PMID 17291011)
